Organism: Bacillus amyloliquefaciens FZB42
Source: RegPrecise 3
Regulator type: Transcription factor
Regulation mode: activator
Size: 1 genes in 1 operons
Method: comparative genomics reconstruction; positions are relative to the first gene's start codon

Regulated operons:
- ydfJ. Site: GCCCAAACGTAC-(2)-GCCCTTATGTAC at -89 (score 10.6). Genes: ydfJ (RBAM_005940): RND superfamily transporter.

Regulon: YdfI regulon
Biological process: Metabolite transport
Regulator family: LuxR
Regulator locus tag: RBAM_005930
Regulog: YdfI - Bacillales
